Causal activity model. Organism: Danio rerio.

1. activity of kmt2d [PMID 31479440]
   is causally upstream of or within heart development [PMID 31479440]

2. activity of kmt2d [PMID 31479440]
   is causally upstream of or within pharyngeal arch artery morphogenesis [PMID 31479440]

3. activity of kmt2d [PMID 31479440]
   is causally upstream of or within cranial skeletal system development [PMID 31479440]

4. activity of kmt2d [PMID 31479440]
   is causally upstream of or within blood vessel development [PMID 31479440]

Gene products: kmt2d

Model: Blood vessel development kmt2d Drer